Nepetoidin B from Salvia plebeia R. Br. Inhibits Inflammation by Modulating the NFKB and Nrf2/HO-1 Signaling Pathways in Macrophage Cells
Nepetoidin B from Salvia plebeia R. Br. Inhibits Inflammation by Modulating the NF-κB and Nrf2/HO-1 Signaling Pathways in Macrophage Cells. Mina Kim, et al. Antioxidants (Basel). 2021 Aug;10(8):1208. PMC8388923, F7

Proposed mechanism for NeB-mediated regulation of inflammation in LPS-stimulated RAW 264.7 macrophage cells. LPS increases ROS generation, which triggers activity in the NF-κB pathway to regulate the levels of iNOS and COX-2. During LPS-stimulated RAW 264.7 macrophage cell activation, pretreatment of NeB reduced the p65 subunit translocation into the nucleus and inhibited NO and PGE2 production, along with that of several pro-inflammatory cytokines. NeB also stimulated the nuclear translocation of Nrf2 to induce HO-1 to act as an antioxidant alongside SOD and catalase. NeB, nepetoidin B.

Automatic matches of the figure's words to Homo sapiens gene names (unchecked): NEB, KEAP1, TNF
